# DNA repair protein REV1
KEGG ortholog K03515
Symbol: REV1
EC: 2.7.7.-

Pathways
Fanconi anemia pathway (map03460)

Functional classification
KEGG Orthology (KO) > Brite Hierarchies > Protein families: genetic information processing > DNA repair and recombination proteins
DNA repair and recombination proteins > Eukaryotic type > TLS (translesion DNA synthesis) factors > Y-family DNA polymerases

Genes in model organisms
Homo sapiens (human): REV1
Mus musculus (house mouse): Rev1
Drosophila melanogaster (fruit fly): Rev1
Caenorhabditis elegans (nematode): rev-1
Saccharomyces cerevisiae (budding yeast): REV1
Arabidopsis thaliana (thale cress): REV1
Rattus norvegicus (rat): Rev1
Danio rerio (zebrafish): rev1
Schizosaccharomyces pombe (fission yeast): rev1
Oryza sativa japonica (Japanese rice): 4341904

Cross-references
COG: COG0389
GO: 0019986

References
Masuda Y et al. Deoxycytidyl transferase activity of the human REV1 protein is closely associated with the conserved polymerase domain. J Biol Chem 276:15051-8 (2001) doi:10.1074/jbc.M008082200
Zhang H et al. Saccharomyces cerevisiae polymerase zeta functions in mitochondria. Genetics 172:2683-8 (2006) doi:10.1534/genetics.105.051029
